CSPG4P1Y (Homo sapiens): relations recorded in Comparative Toxicogenomics Database

CSPG4P1Y is affected by valproic acid [PMID 29154799].